Reaction: 6beta,17beta-dihydroxyandrost-4-en-3-one (MNXM1107925) [side 1] = 6beta,17beta-dihydroxyandrost-4-en-3-one (MNXM1107925) [side 2]
Mass and charge balanced. Transport between compartments.

The same reaction in each source database:
- BiGG: 6 beta hydroxy testosterone [extracellular] = 6 beta hydroxy testosterone [cytosol]
- BiGG: 6 beta hydroxy testosterone [endoplasmic reticulum] = 6 beta hydroxy testosterone [cytosol]
- BiGG: 6 beta hydroxy testosterone [model boundary] = 6 beta hydroxy testosterone [extracellular]
- VMH: 6 beta hydroxy testosterone [cytosol] => 6 beta hydroxy testosterone [extracellular]
- VMH: 6 beta hydroxy testosterone [cytosol] => 6 beta hydroxy testosterone [endoplasmic reticulum]

Names: Hydroxylated testosterone transport; 6 beta hydroxy testosterone exchange

Source identifiers: BiGG 6HTSTSTERONEte, BiGG 6HTSTSTERONEtr, BiGG EX_6htststerone_e, VMH 6HTSTSTERONEte, VMH 6HTSTSTERONEtr
MetaNetX MNXR95098
